# C1b-C2b:*-*:C1y+C6a-C2b+C6a; C1y-C2b:O7x-*:C1b+C2y-C2b+C2c; O7x-O6a:C1y-*:C7x-C6a
KEGG reaction class RC00903 (atom-type changes at the reaction centre, the different atoms and the matched atoms)

[Substrate-product pairs]
* 3-Carboxy-cis,cis-muconate / 3-Carboxy-2,5-dihydro-5-oxofuran-2-acetate
* 3-Methyl-cis,cis-hexadienedioate / 3-Methylmuconolactone

[Reactions]
* 3-Carboxy-2,5-dihydro-5-oxofuran-2-acetate <=> 3-Carboxy-cis,cis-muconate (R03308)
* 3-Methyl-cis,cis-hexadienedioate <=> 3-Methylmuconolactone (R09229)

[Pathways]
* Benzoate degradation (rn00362)
* Toluene degradation (rn00623)
* Microbial metabolism in diverse environments (rn01120)
* Degradation of aromatic compounds (rn01220)

[Orthologs]
* muconate cycloisomerase [EC:5.5.1.1] (K01856)
* carboxy-cis,cis-muconate cyclase [EC:5.5.1.5] (K14334)
